# CH5132799
Type: chemical
Organism: Homo sapiens
Identifier: CID:49784945

Targets:
- CH5132799 (chemical) down-regulates MTOR by chemical inhibition. Other
- CH5132799 (chemical) down-regulates PI3K (complex) by chemical inhibition. Other
- CH5132799 (chemical) down-regulates PIK3C2B by chemical inhibition. Other
- CH5132799 (chemical) down-regulates PIK3CA by chemical inhibition. Other
- CH5132799 (chemical) down-regulates PIK3CB by chemical inhibition. Other
- CH5132799 (chemical) down-regulates PIK3CD by chemical inhibition. Other
- CH5132799 (chemical) down-regulates PIK3CG by chemical inhibition. Other